MNXR184642: glutamate carboxypeptidase II

Reaction: Peptides-holder (MNXM1091371) + L-glutamate (MNXM741173) = Tubulins (MNXM732690) + H2O (WATER)
Mass and charge balanced.
EC numbers: 3.4.17.21 (glutamate carboxypeptidase II)

The same reaction in each source database:
- ModelSEED rxn42492: H2O + Tubulins = L-Glutamate + Peptides-holder
